2-dehydro-3-deoxy-6-phosphogalactonate aldolase (dgoA, b4477, UniProt Q6BF16); also called 2-oxo-3-deoxygalactonate 6-phosphate aldolase, 6-phospho-2-dehydro-3-deoxygalactonate aldolase

Organism: Escherichia coli K-12 MG1655
EC: 4.1.2.21
General function: Involved in catalytic activity
Specific function: 2-dehydro-3-deoxy-D-galactonate 6-phosphate = pyruvate + D-glyceraldehyde 3-phosphate

Reactions
2-dehydro-3-deoxy-D-galactonate 6-phosphate + 2-Dehydro-3-deoxy-D-galactonate 6-phosphate => Pyruvic acid + D-Glyceraldehyde 3-phosphate

Metabolites
2-Dehydro-3-deoxy-D-galactonate 6-phosphate; 2-Dehydro-3-deoxy-D-galactonate-6-phosphate; D-Glyceraldehyde 3-phosphate; Pyruvic acid

Gene Ontology
Function: catalytic activity
Process: metabolic process

References
PMID 9278503, PMID 7686882, PMID 16738553, PMID 16397293